succinylarginine dihydrolase (N-succinylarginine dihydrolase, astB, UniProt P76216)

Organism: Escherichia coli K-12
EC: 3.5.3.23
Copies in the complex: 2

Function
Involved in N-succinylarginine dihydrolase activity. Catalyzes the hydrolysis of N(2)-succinylarginine into N(2)-succinylornithine, ammonia and CO(2).

Reactions catalysed
 N2-succinyl-L-arginine + 2 Water + 2 Hydrogen Ion => Carbon dioxide + 2 Ammonium + N2-Succinyl-L-ornithine